L-methionine biosynthesis via salvage pathway in Synechocystis sp. (strain ATCC 27184 / PCC 6803 / Kazusa)

Class: Amino-acid biosynthesis

Sub-pathway: S-methyl-5-thio-alpha-D-ribose 1-phosphate from S-methyl-5'-thioadenosine (phosphorylase route)
Step 1 of 1: S-methyl-5'-thioadenosine phosphorylase, gene mtnP (sll0135), UniProt P0DJF8, EC 2.4.2.28
  S-methyl-5'-thioadenosine + phosphate = 5-(methylsulfanyl)-alpha-D-ribose 1-phosphate + adenine [RHEA:11852]
  Evidence for the pathway: by sequence model

Sub-pathway: L-methionine from S-methyl-5-thio-alpha-D-ribose 1-phosphate
Step 1 of 6: Methylthioribose-1-phosphate isomerase, gene mtnA (slr1938), UniProt P74497, EC 5.3.1.23
  5-(methylsulfanyl)-alpha-D-ribose 1-phosphate = 5-(methylsulfanyl)-D-ribulose 1-phosphate [RHEA:19989]
  Evidence for the pathway: by sequence model
